Organisms with evidence: Hypericum perforatum, Aloe ferox, Aloe arborescens
Source: PlantCyc 17.0

Steps:
1. malonyl-CoA + a holo acp domain within a [polyketide synthase] + H+ => a 3,5,7,9,11,13,15-hepta-oxo-hexadecanoyl-[PKS-acp] + CO2 + coenzyme A (EC 2.3.1)
   no enzyme is linked to this step in the database
2. a 3,5,7,9,11,13,15-hepta-oxo-hexadecanoyl-[PKS-acp] + NADPH => chrysophanol anthrone + a holo acp domain within a [polyketide synthase] + NADP+ + H2O
   no enzyme is linked to this step in the database
3. chrysophanol anthrone + H+ => chrysophanol-9-anthrone + CO2
   no enzyme is linked to this step in the database
4. chrysophanol-9-anthrone + dioxygen + a reduced [NADPH-hemoprotein reductase] => 1,8-dihydroxy-3-(hydroxymethyl)-10H-anthracen-9-one + H2O + an oxidized [NADPH-hemoprotein reductase] (EC 1.14.14)
   no enzyme is linked to this step in the database
5. 1,8-dihydroxy-3-(hydroxymethyl)-10H-anthracen-9-one + UDP-α-D-glucose => aloin A + UDP + H+ (EC 2.4.1)
   no enzyme is linked to this step in the database

Pathway name: aloin biosynthesis

Identifier: PWY-6312
Pathway class: Polyketide Biosynthesis
Expected taxonomic range: Aloe
References: PMID 17229146, 12624988, 18470597, 17373434, 17853381

Summary:
Several Aloe species contain a bitter compound called aloin A or aloin in their exudates. The latex is produced from vascular cells just under the epidermis of the leafs. The younger leaves had higher concentration of anthroquinones like aloin A, the spatial distribution of higher concentration of aloin in the leaf lamina than in the middle and higher concentration on the top than bottom ends of leaves indicate a protective function of these compounds [PMID 12624988]. It is yellow brown in color. It has been used as a laxative, and as a food additive to introduce a bitter taste in alcohol [PMID 18470597]. However, in 2002, FAO removed it from the safe list of compounds for laxatives. Two diasteoromers Aloin A or aloin A and Aloin B or isobarbaloin occur together as natural mixtures. They perform similar functions. The Aloin A is very similar to aloe emodin without the glycosylation [PMID 17373434]. The bitters of Aloe ferox; Aloenin, Aloesin and aloeresin are a good source for the medicinal compounds and are used in wound healing and skin lightening applications, where as the anthroquinone barbaloin is used as a bitter agent in alcoholic beverages [PMID 17853381].
